Organism: Homo sapiens

Components:
1. TBL3 (Transducin beta-like protein 3, UniProt Q12788)
2. PWP2 (Periodic tryptophan protein 2 homolog, UniProt Q15269)
3. WDR36 (WD repeat-containing protein 36, UniProt Q8NI36)
4. UTP6 (U3 small nucleolar RNA-associated protein 6 homolog, UniProt Q9NYH9)
5. WDR3 (WD repeat-containing protein 3, UniProt Q9UNX4)
6. UTP18 (U3 small nucleolar RNA-associated protein 18 homolog, UniProt Q9Y5J1)

Reactome: R-HSA-6790878
Evidence: biological system reconstruction evidence based on inference from background scientific knowledge used in manual assertion (ECO:0005547)
References: PMID 35441050, PMID 34516797

Complex: UTP-B complex
Complex Portal accession: CPX-2688
Also called: Pwp2p-containing subcomplex of 90S preribosome

Required for early co-transcriptional events in ribosome biogenesis, acting as an RNA chaperone to initiate ribosome assembly. May facilitate specific U3 snoRNA-5'-external transcribed spacer (ETS) base-pairing with PWP2 bridging the interaction site. A sub-unit of the small subunit (SSU) processome, a 2.2 MDa ribonucleoprotein complex involved in the processing, assembly and maturation of nascent pre-ribosomal RNA to form the small ribosomal subunit. The SSU processome is a giant particle composed of numerous ribosome assembly factors, including the UTP-A (CPX-2450), UTP-B, and MPP10 (CPX-2478) complexes, the U3 small nucleolar ribonucleoprotein (snoRNP) and many individual proteins.

Gene Ontology: Pwp2p-containing subcomplex of 90S preribosome (GO:0034388); maturation of SSU-rRNA (GO:0030490)